References for The Ephrin (Ephrin) Family (TC 8.A.197)

Defourny, J., C. Audouard, A. Davy, and M. Thiry. (2021). Efnb2 haploinsufficiency induces early gap junction plaque disassembly and endocytosis in the cochlea. Brain Res Bull 174: 153-160.
Papadakos, S.P., L. Petrogiannopoulos, A. Pergaris, and S. Theocharis. (2022). The EPH/Ephrin System in Colorectal Cancer. Int J Mol Sci 23:.